TRS20 (SGD:S000000458)
GO-CAM causal activity model. Organism: Saccharomyces cerevisiae S288C.

Annotated activities:
- TRS20 acts in protein-containing complex assembly (input TRAPPII protein complex) [mutant phenotype: PMID 23465091]
- TRS20 has no recorded molecular function [no data found: GO_REF:0000015]
- TRS20 acts in endoplasmic reticulum to Golgi vesicle-mediated transport [mutant phenotype: PMID 11239471]
Other statements:
- TRS20 (part of TRAPPI protein complex) [direct assay: PMID 11239471]
- TRS20 (part of TRAPPII protein complex) [direct assay: PMID 11239471]
- TRS20 (part of TRAPPIII protein complex) [direct assay: PMID 20375281]